A compound

Properties:
- Formula: C13H16N2O4
- Exact mass: 264.1110
- Mol weight: 264.28

Reactions:
- Phenylacetyl-CoA + L-Glutamine <=> CoA + this compound (R02576, EC 2.3.1.14)

Pathways:
- Phenylalanine metabolism (map00360)

Name of this compound: Phenylacetylglutamine
KEGG compound C04148
Also called: alpha-N-Phenylacetyl-L-glutamine; N2-(2-Phenylacetyl)-L-glutamine

Cross-references:
- CAS: 28047-15-6
- PubChem: 6833
- ChEBI: 17884 8087
- J-GLOBAL: J75.641E
